2-Methylaziridine
KEGG compound C19257
Also called: Propyleneimine

[Properties]
Formula: C3H7N
Exact mass: 57.0578
Mol weight: 57.09

[Cross-references]
CAS: 75-55-8
PubChem: 124489929
ChEBI: 82340
